N-acetylglucosamine-1-phosphodiester alpha-N-acetylglucosaminidase (gene NAGPA, UniProt Q9UK23, HMDBP01030, locus 16p13.3); also called Mannose 6-phosphate-uncovering enzyme, Phosphodiester alpha-GlcNAcase

Organism: Homo sapiens
Type: enzyme
EC: 3.1.4.45
Location: Golgi apparatus; Golgi stack membrane; Single-pass type I membrane protein
General function: Involved in N-acetylglucosamine-1-phosphodiester alpha-
Specific function: Catalyzes the second step in the formation of the mannose 6-phosphate targeting signal on lysosomal enzyme oligosaccharides by removing GlcNAc residues from GlcNAc-alpha-P-mannose moieties, which are formed in the first step.
Domains: DUF2233 (PF09992)

Reactions
Glycoprotein N-acetyl-D-glucosaminyl-phospho-D-mannose + Water = N-Acetyl-D-glucosamine + glycoprotein phospho-D-mannose (experimental data)

Pathways
Lysosome (map04142); protein glycosylation

Associated metabolites
N-Acetyl-D-glucosamine (PMID 17139284, 17016423, 8294420, 17927214, 9722550); Water

Gene Ontology
Biological process: lysosome organization; protein glycosylation; cellular protein modification process; carbohydrate metabolic process; protein targeting to lysosome
Cellular component: Golgi cisterna membrane; integral to membrane
Molecular function: N-acetylglucosamine-1-phosphodiester alpha-N-acetylglucosaminidase activity

References
PMID 14702039, PMID 15489334, PMID 15616553, PMID 10551838